metalaxyl
Homo sapiens, Comparative Toxicogenomics Database, MeSH C028175

Metalaxyl results in decreased expression of protein:
- CYP2C19, CYP7A1 (PMID 32194361)

Metalaxyl results in increased expression of protein:
- S100P (PMID 32194361)

Effects on cell and tissue processes:
- metalaxyl affects triglyceride metabolic process, in Liver, Cell Line, Tumor (PMID 32810590)
- [metalaxyl affects triglyceride metabolic process] which results in increased abundance of Triglycerides, in Liver, Cell Line, Tumor (PMID 32810590)
